Regulated entity: FOXO4
Type: protein
Organism: Homo sapiens
Identifier: P98177
Protein name: Forkhead box protein O4

Curated causal relations that act on it:
- SIRT1 (NAD-dependent protein deacetylase sirtuin-1) up-regulates FOXO4 by deacetylation.
  Evidence (PMID 15126506; Homo sapiens): Deacetylation of foxos involves binding of the nad-dependent deacetylase hsir2(sirt1). Accordingly, hsir2(sirt1)-mediated deacetylation precludes foxo inhibition through acetylation and thereby prolongs foxo-dependent transcription of stress-regulating genes.
- AMPK (complex: PRKAB2, PRKAG1, PRKAA2, PRKAA1, PRKAG3, PRKAG2, PRKAB1) up-regulates FOXO4 by phosphorylation.
  Evidence (PMID 17900900; Homo sapiens): The energy sensor amp-activated protein kinase (ampk) has been shown to directly phosphorylate foxo factors at six regulatory sites that are distinct from the akt phosphorylation sites, resulting in foxo activation
- JNK (protein family: MAPK8, MAPK9, MAPK10) up-regulates FOXO4 by phosphorylation at Ser230 (PEGATPTsPVGHFAK), Thr455 (ALGTPVLtPPTEAAS), Thr451 (PIPKALGtPVLTPPT), Thr227 (PAPPEGAtPTSPVGH).
  Evidence (PMID 20959475; Homo sapiens, melanoma cell, skin): Braf(v600e) signaling through mitogen-activated protein kinase/extracellular signal-regulated kinase kinase resulted in increased reactive oxygen species levels and c-jun nh(2) terminal kinase-mediated activation of foxo4 via its phosphorylation on thr(223), ser(226), thr(447), and thr(451).
- MAPK8 (Mitogen-activated protein kinase 8) up-regulates FOXO4 by phosphorylation at Thr455 (ALGTPVLtPPTEAAS), Thr451 (PIPKALGtPVLTPPT).
  Evidence (PMID 15538382; Homo sapiens): Upon treatment of cells with h2o2, the small gtpase ral is activated and this results in a jnk-dependent phosphorylation of foxo4 on threonine 447 and threonine 451. This ral-mediated, jnk-dependent phosphorylation is involved in the nuclear translocation and transcriptional activation of foxo4 after h2o2 treatment.
- PRKAA1 (5'-AMP-activated protein kinase catalytic subunit alpha-1) up-regulates FOXO4 by phosphorylation; acting in AMPK.
  Evidence (PMID 17900900; Homo sapiens): The energy sensor amp-activated protein kinase (ampk) has been shown to directly phosphorylate foxo factors at six regulatory sites that are distinct from the akt phosphorylation sites, resulting in foxo activation
- RALA (Ras-related protein Ral-A) up-regulates the activity of FOXO4 by phosphorylation at Thr451 (PIPKALGtPVLTPPT), Thr455 (ALGTPVLtPPTEAAS).
  Evidence (PMID 11689711; Mus musculus): We conclude that Ral-mediated phosphorylation of threonines 447 and 451 is required for proper activity of AFX-WT.
- STK4 (Serine/threonine-protein kinase 4) up-regulates FOXO4 by phosphorylation.
  Evidence (PMID 18394876; Homo sapiens): The other major signaling modules that directly regulate the activity of the foxo factors include the stress-activated jun-n-terminal kinase (jnk), the mammalian ortholog of the ste20-like protein kinase (mst1), and the deacetylase sirt1
- CREB1 (Cyclic AMP-responsive element-binding protein 1) down-regulates the activity of FOXO4 by binding.
  Evidence (PMID 15126506; Homo sapiens): We provide evidence that the acetyltransferase creb-binding protein (cbp) binds foxo resulting in acetylation of foxo. This acetylation inhibits foxo transcriptional activity
- AKT (protein family: AKT1, AKT2, AKT3) down-regulates the activity of FOXO4 by phosphorylation at Ser197 (APRRRAAsMDSSSKL), Ser262 (TFRPRSSsNASSVST).
  Evidence (PMID 10217147; Mus musculus, NIH-3T3-A14 cell): Here we show that protein kinase B phosphorylates AFX, a human orthologue of daf -16 (refs 5, 6, 9), both in vitro and in vivo.
- AKT (protein family: AKT1, AKT2, AKT3) down-regulates FOXO4 by phosphorylation at Ser262 (TFRPRSSsNASSVST), Thr32 (QSRPRSCtWPLPRPE), Ser197 (APRRRAAsMDSSSKL).
  Evidence (PMID 16272144; Homo sapiens): Foxo4 transcription factor, also referred to afx, contains three putative phosphorylation motif sites for protein kinase b (pkb), thr32, ser197, and ser262, and it is proposed that phosphorylated foxo4 stays in the cytosol and is imported to the nucleus through dephosphorylation to induce target gene expression
  Evidence (PMID 21620960; Homo sapiens): Akt phosphorylates members of the foxo factors (forkhead family of transcription factors), leading to binding of 14-3-3 proteins and cytoplasmic localisation. In particular, akt phosphorylates foxo1 on thr24, ser256 and ser319. Foxo 3alfa and foxo4 are phosphorylated on equivalent sites. In addition, phosphorylation of afx by protein kinase b inhibits its transcriptional activity.
- AKT1 (RAC-alpha serine/threonine-protein kinase) down-regulates FOXO4 by phosphorylation at Ser262 (TFRPRSSsNASSVST), Thr32 (QSRPRSCtWPLPRPE), Ser197 (APRRRAAsMDSSSKL).
  Evidence (PMID 16272144; Homo sapiens): Foxo4 transcription factor, also referred to afx, contains three putative phosphorylation motif sites for protein kinase b (pkb), thr32, ser197, and ser262, and it is proposed that phosphorylated foxo4 stays in the cytosol and is imported to the nucleus through dephosphorylation to induce target gene expression
  Evidence (PMID 21620960; Homo sapiens): Akt phosphorylates members of the foxo factors (forkhead family of transcription factors), leading to binding of 14-3-3 proteins and cytoplasmic localisation. In particular, akt phosphorylates foxo1 on thr24, ser256 and ser319. Foxo 3alfa and foxo4 are phosphorylated on equivalent sites. In addition, phosphorylation of afx by protein kinase b inhibits its transcriptional activity.
  Evidence (PMID 21798082; Homo sapiens): Akt inactivates protein degradation by phosphorylating and thus repressing the transcription factors of the foxo family, and stimulates protein synthesis via the mammalian target of rapamycin (mtor) and glycogen synthase kinase 3b (gsk3b).
- AKT1 (RAC-alpha serine/threonine-protein kinase) down-regulates the activity of FOXO4 by phosphorylation at Ser197 (APRRRAAsMDSSSKL), Ser262 (TFRPRSSsNASSVST).
  Evidence (PMID 10217147; Mus musculus, NIH-3T3-A14 cell): Here we show that protein kinase B phosphorylates AFX, a human orthologue of daf -16 (refs 5, 6, 9), both in vitro and in vivo.
- AKT2 (RAC-beta serine/threonine-protein kinase) down-regulates the activity of FOXO4 by phosphorylation at Thr32 (QSRPRSCtWPLPRPE).
  Evidence (PMID 16272144; Homo sapiens): FOXO4 transcription factor, also referred to AFX, contains three putative phosphorylation motif sites for protein kinase B (PKB), Thr32, Ser197, and Ser262, and it is proposed that phosphorylated FOXO4 stays in the cytosol and is imported to the nucleus through dephosphorylation to induce target gene expression.[...]These results indicate that phosphorylation at Thr32 and Ser197 is indispensable, whereas that at Ser262 is not critical, for regulation of the nuclear localization and transcriptional activity of FOXO4
  Evidence (PMID 11313479; Mus musculus, NIH-3T3 cell): Phosphorylation of AFX by PKB occurs in the nucleus. Phosphorylation of S193 reduces the rate of nuclear import. PKB-mediated phosphorylation of AFX, therefore, attenuates the import of the transcription factor, which shifts the localization of the protein from the nucleus to the cytoplasm and results in the inhibition of AFX transcriptional activity.
  Evidence (PMID 21620960; Homo sapiens): Akt phosphorylates members of the foxo factors (forkhead family of transcription factors), leading to binding of 14-3-3 proteins and cytoplasmic localisation. In particular, akt phosphorylates foxo1 on thr24, ser256 and ser319. Foxo 3alfa and foxo4 are phosphorylated on equivalent sites. In addition, phosphorylation of afx by protein kinase b inhibits its transcriptional activity.
- CDK2 (Cyclin-dependent kinase 2) down-regulates FOXO4 by phosphorylation.
  Evidence (PMID 19188143; Homo sapiens): Additionally, ck1, dyrk1a, and cdk2 also phosphorylate foxos at various sites to inhibit foxos activity
- CSNK1A1 (Casein kinase I isoform alpha) down-regulates FOXO4 by phosphorylation.
  Evidence (PMID 19188143; Homo sapiens, breast cancer cell, prostate gland cancer cell, leukemia cell, glioblastoma cell): Additionally, ck1, dyrk1a, and cdk2 also phosphorylate foxos at various sites to inhibit foxos activity.
- CSNK1A1 (Casein kinase I isoform alpha) destabilizes FOXO4 by phosphorylation at Ser268 (SSNASSVsTRLSPLR), Ser265 (PRSSSNAsSVSTRLS).
  Evidence (PMID 28945225; Homo sapiens, HCT-116 cell): Here we report that CK1α similarly destabilizes FOXO4 in RAS-mutant cells by phosphorylation at serines 265/268.
- DYRK1A (Dual specificity tyrosine-phosphorylation-regulated kinase 1A) down-regulates FOXO4 by phosphorylation.
  Evidence (PMID 19188143; Homo sapiens, breast cancer cell, prostate gland cancer cell, leukemia cell, glioblastoma cell): Additionally, ck1, dyrk1a, and cdk2 also phosphorylate foxos at various sites to inhibit foxos activity
- TSC22D3 (TSC22 domain family protein 3) down-regulates the activity of FOXO4 by relocalization.
  Evidence (PMID 20018851; Homo sapiens, HL-60 cell): GILZ inhibits FOXO1, FOXO3, and FOXO4 transcriptional activities measured with natural or synthetic FOXO-responsive promoters in HL-60 cells.
- FOXS1 (Forkhead box protein S1) represses the expression of FOXO4 by transcriptional regulation.
  Evidence (PMID 18288644; Bos taurus, aortic smooth muscle cell): Fkhl18 suppressed the transcriptional activity of FoxO3a and FoxO4.
- MDM2 (E3 ubiquitin-protein ligase Mdm2) down-regulates the activity of FOXO4 by ubiquitination.
  Evidence (PMID 18665269; Homo sapiens): Mdm2 Induces Mono-Ubiquitination of FOXO4. higher amounts of Mdm2 transfected resulted in reduced FOXO4 transcriptional activity.